A pathway in Mus musculus.

How the pathway is wired (the order is not curated; it follows the arrows of the diagram):
1. Oct4 (Pou5f1) -> miR-200a-3p
2. Oct4 (Pou5f1) -> miR-183-5p
3. Oct4 (Pou5f1) -> Bat1a (Ddx39b)
4. Oct4 (Pou5f1) -> Sf3a3
5. Oct4 (Pou5f1) -> Prpf4
6. Sox2 -> miR-429-3p
7. Sox2 -> miR-183-5p
8. Sox2 -> miR-200b-3p
9. Sox2 -> Prpf4
10. Sox2 -> Phf5a
11. Sox2 -> Snrpa

Members (11): Phf5a, Prpf4, Snrpa, Ddx39b, Pou5f1, miR-200b-3p, Sox2, Sf3a3, miR-429-3p, miR-200a-3p, miR-183-5p

Pathway name: miRNAs and TFs in iPS Cell Generation
Mus musculus pathway, WikiPathways WP2375
Classified as: regulatory pathway

This pathway describes how a set of miRNA is responsible for different steps of induced pluripotent stem cell generation in a mouse embryonic fibroblasts cell model, infected with Oct3/4, Sox2, Klf4 and c-Myc.

Diagram labels: Spliceosome
References:
- Chen J et al. (2012) Synergetic cooperation of microRNAs with transcription factors in iPS cell generation. PLoS One. PMID 22808276